EC 1.2.3.7, indole-3-acetaldehyde oxidase (SABIO-RK enzyme)
Other names: (indol-3-yl)acetaldehyde:oxygen oxidoreductase; indoleacetaldehyde oxidase; IAAld oxidase; AO1; indole-3-acetaldehyde:oxygen oxidoreductase
Class: Oxidoreductases > Acting on the aldehyde or oxo group of donors > With oxygen as acceptor

Reactions measured:
- O2 + 2 Indole-3-acetaldehyde <-> 2 H2O + 2 Indole-3-acetate
- H2O + O2 + Indole-3-acetaldehyde <-> H2O2 + Indole-3-acetate